Equation: 2'-deoxymugineate + 2-oxoglutarate + O2 = mugineate + succinate + CO2
Participants:
- 2'-deoxymugineate: CHEBI:58487; formula C12H19N2O7, charge -1; SMILES O=C([O-])[C@H](CC[NH+]1CC[C@H]1C(=O)[O-])[NH2+]CC[C@H](O)C(=O)[O-]
- 2-oxoglutarate [2-oxoglutarate(2−)]: CHEBI:16810; formula C5H4O5, charge -2; SMILES O=C([O-])CCC(=O)C(=O)[O-]
- O2 [dioxygen]: CHEBI:15379; formula O2, charge 0; SMILES O=O
- mugineate [mugineate(1−)]: CHEBI:77826; formula C12H19N2O8, charge -1; SMILES O=C([O-])[C@@H]([NH2+]CC[C@H](O)C(=O)[O-])[C@@H](O)C[NH+]1CC[C@H]1C(=O)[O-]
- succinate [succinate(2−)]: CHEBI:30031; formula C4H4O4, charge -2; SMILES O=C([O-])CCC(=O)[O-]
- CO2 [carbon dioxide]: CHEBI:16526; formula CO2, charge 0; SMILES O=C=O
Reaction SMILES (left to right): O=C([O-])[C@H](CC[NH+]1CC[C@H]1C(=O)[O-])[NH2+]CC[C@H](O)C(=O)[O-].O=C([O-])CCC(=O)C(=O)[O-].O=O>>O=C([O-])[C@@H]([NH2+]CC[C@H](O)C(=O)[O-])[C@@H](O)C[NH+]1CC[C@H]1C(=O)[O-].O=C([O-])CCC(=O)[O-].O=C=O
Status: approved, chemically balanced.

Enzymes curated in Swiss-Prot (1 proteins, 1 organisms):
- Hordeum vulgare (Barley): IDS3 (Q40062; physiological direction left-to-right; experimental; PMID:11346963)

Literature: PMID:11346963, PMID:11117263

Enzyme classification: EC 1.14.11.24, 2'-deoxymugineic-acid 2'-dioxygenase
Gene Ontology function: GO:0033760 2'-deoxymugineic-acid 2'-dioxygenase activity
Cross-references: MetaCyc 1.14.11.24-RXN; KEGG R07185
Rhea entry RHEA:12200.
